Organism: Homo sapiens

Regulation collected from pathway and interaction resources:
- HIF1A (Hypoxia-inducible factor 1-alpha) regulates transcription of [this gene product] [HTRIdb; PMID 19828020]

Intercellular roles and location: intracellular, transmembrane

Target: GOLT1B
Identifier: Q9Y3E0
Protein name: Vesicle transport protein GOT1B